SinR regulon
Oceanobacillus iheyensis HTE831, RegPrecise 3

Biological process: Biofilm formation
Effector: SinI, antirepressor protein
Regulator family: XRE
Regulog: SinR - Bacillales
Regulator type: Transcription factor
Regulation mode: repressor
Size: 2 genes in 1 operons
Method: comparative genomics reconstruction; positions are relative to the first gene's start codon

Regulated operons:
- cotN-tasA. Site: GTTCTTTATAAAGAAC at -186 (score 6.3). Genes: cotN (OB2529): Secreted and spore coat-associated protein 3, similar to biofilm matrix component TasA and to camelysin; tasA (OB2528): Stationary phase secreted protein TasA, major protein component of biofilm matrix.
